Pyridoxine 5'-phosphate biosynthesis in Rhodopseudomonas palustris (strain BisB5)

Class: Cofactor biosynthesis

Sub-pathway: pyridoxine 5'-phosphate from D-erythrose 4-phosphate
Step 5 of 5: Pyridoxine 5'-phosphate synthase, gene pdxJ (RPD_2648), UniProt Q136W2, EC 2.6.99.2
  3-amino-2-oxopropyl phosphate + 1-deoxy-D-xylulose 5-phosphate = pyridoxine 5'-phosphate + phosphate + 2 H2O + H(+) [RHEA:15265]
  Location: Cytoplasm
  Function: Catalyzes the complicated ring closure reaction between the two acyclic compounds 1-deoxy-D-xylulose-5-phosphate (DXP) and 3-amino-2-oxopropyl phosphate (1-amino-acetone-3-phosphate or AAP) to form pyridoxine 5'-phosphate (PNP) and inorganic phosphate.
  Evidence for the pathway: by sequence model
